Organism: Pseudomonas aeruginosa PAO1
Location: Cytoplasm (Potential)
General function: Involved in oxidation-reduction process
Specific function: Catalyzes the NADPH-dependent reduction of ketopantoate into pantoic acid

Metabolites:
(R)-Pantoate; 2-Dehydropantoate; Hydrogen ion; NADP; NADPH

Gene Ontology:
Component: cell part; cytoplasm; intracellular part
Function: binding; catalytic activity; coenzyme binding; cofactor binding; NADP or NADPH binding; nucleotide binding; oxidoreductase activity
Process: cellular metabolic process; coenzyme biosynthetic process; coenzyme metabolic process; cofactor metabolic process; metabolic process; oxidation reduction; pantothenate biosynthetic process

Protein: 2-dehydropantoate 2-reductase (panE, PA4397); also called Ketopantoate reductase, KPA reductase, KPR